Reaction: D-fructose + D-glucose = D-glucono-1,5-lactone + D-sorbitol
Mass and charge balanced.
Compounds:
- D-fructose (MNXM1363862; chebi:37721), C6H12O6, charge 0, SMILES OC[C@H]1OC(O)(CO)[C@@H](O)[C@@H]1O
- D-glucose (MNXM1364061; chebi:4167), C6H12O6, charge 0, SMILES OC[C@H]1OC(O)[C@H](O)[C@@H](O)[C@@H]1O
- D-glucono-1,5-lactone (MNXM1369177; chebi:16217), C6H10O6, charge 0, SMILES O=C1O[C@H](CO)[C@@H](O)[C@H](O)[C@H]1O
- D-sorbitol (MNXM736685; chebi:17924), C6H14O6, charge 0, SMILES OC[C@@H](O)[C@@H](O)[C@H](O)[C@@H](O)CO

The same reaction in each source database:
- KEGG: D-Fructose + D-Glucose <=> D-Glucono-1,5-lactone + D-Sorbitol
- Rhea: D-fructose + D-glucose = D-glucono-1,5-lactone + D-sorbitol
- ModelSEED: D-Glucose + D-Fructose = Gluconolactone + Sorbitol
- ModelSEED: D-Glucose + C10906 = Gluconolactone + Sorbitol

Names: D-glucose:D-fructose oxidoreductase; D-Glucose:D-fructose oxidoreductase; R00874; glucose-fructose oxidoreductase
EC numbers: 1.1.99.28 (glucose-fructose oxidoreductase)
Source identifiers: KEGG R00874, Rhea 20637, ModelSEED rxn00633, ModelSEED rxn42554
MetaNetX MNXR197812
